DHCR7
Organism: Homo sapiens
Protein name: 7-dehydrocholesterol reductase

Receptors in cell-cell communication lists:
NR1H2 (Oxysterols receptor LXR-beta): listed by OmniPath ligrecextra
NR1H3 (Oxysterols receptor LXR-alpha): listed by OmniPath ligrecextra